microRNA: hsa-miR-3189-5p
Species: Homo sapiens
Database: miRTarBase
Content: experimentally tested microRNA to target interactions; genes are those of the organism named

Weak evidence from HITS-CLIP, PMID 19536157 (10):
- PEX16 (peroxisomal biogenesis factor 16)
- SLC22A12 (solute carrier family 22 member 12)
- COL14A1 (collagen type XIV alpha 1 chain)
- ZDHHC8 (zDHHC palmitoyltransferase 8)
- GLG1 (golgi glycoprotein 1)
- PGK1 (phosphoglycerate kinase 1)
- TFAP2B (transcription factor AP-2 beta)
- SAPCD2 (suppressor APC domain containing 2)
- WDR33 (WD repeat domain 33)
- FADS1 (fatty acid desaturase 1)

Weak evidence from HITS-CLIP, PMID 23313552 (4):
CCND1, HPSE, MDGA1, SETD1A

Weak evidence from HITS-CLIP, PMID 23824327 (6):
- WDR5 (WD repeat domain 5)
- TIPE1 (TNF alpha induced protein 8 like 1)
- LZTR1 (leucine zipper like post translational regulator 1)
- HHAT (hedgehog acyltransferase)
- KCNK10 (potassium two pore domain channel subfamily K member 10)
- HMGA1 (high mobility group AT-hook 1)

Weak evidence from HITS-CLIP, PMID 28735896 (3):
- ARHGAP31 (Rho GTPase activating protein 31)
- CEACAM19 (CEA cell adhesion molecule 19)
- ITPA (inosine triphosphatase)

Weak evidence from PAR-CLIP, PMID 20371350 (7):
IFRD2 SURF4 CPSF6 ARPP19 PPP3CB GHITM RPL7L1

Weak evidence from PAR-CLIP, PMID 21572407 (5):
- GTF2A1 (general transcription factor IIA subunit 1)
- DYNLL2 (dynein light chain LC8-type 2)
- SART3 (spliceosome associated factor 3, U4/U6 recycling protein)
- IVNS1ABP (influenza virus NS1A binding protein)
- YTHDC1 (YTH N6-methyladenosine RNA binding protein C1)

Weak evidence from PAR-CLIP, PMID 22012620 (6):
- NHLRC4 (NHL repeat containing 4)
- VPS4A (vacuolar protein sorting 4 homolog A)
- PRSS42P (serine protease 42, pseudogene)
- MPDU1 (mannose-P-dolichol utilization defect 1)
- PABPN1L (PABPN1 like, cytoplasmic)
- TIMMDC1 (translocase of inner mitochondrial membrane domain containing 1)

Weak evidence from PAR-CLIP, PMID 22291592 (2):
- G6PC1 (glucose-6-phosphatase catalytic subunit 1)
- GRK6 (G protein-coupled receptor kinase 6)

Weak evidence from PAR-CLIP, PMID 23446348 (7):
- IFT38 (intraflagellar transport 38)
- ZFP62 (ZFP62 zinc finger protein)
- YWHAZ (tyrosine 3-monooxygenase/tryptophan 5-monooxygenase activation protein zeta)
- KMT2D (lysine methyltransferase 2D)
- SMC1A (structural maintenance of chromosomes 1A)
- POLR3G (RNA polymerase III subunit G)
- ADH1B (alcohol dehydrogenase 1B (class I), beta polypeptide)

Weak evidence from PAR-CLIP, PMID 23592263 (4):
CES3, EFNA1, RBM14, SHOC2

Weak evidence from PAR-CLIP, PMID 23708386 (1):
METTL24

Weak evidence from PAR-CLIP, PMID 24398324 (1):
- MKNK2 (MAPK interacting serine/threonine kinase 2)

Weak evidence from PAR-CLIP, PMID 26701625 (2):
EIF4G1, TRMU

Weak evidence from PAR-CLIP, PMID 27292025 (3):
CENPI GATA6 CCNB1IP1
